Set: NAGPAL_10UM-IAA_0.5H_UP
Species: Arabidopsis thaliana
Database: PlantGSEA
Description: Induced by treatment with 10 uM IAA for 0.5 hours (Table S 3 PubmedID:16107481)

Pollination in flowering plants requires that anthers release pollen when the gynoecium is competent to support fertilization. We show that in Arabidopsis thaliana, two paralogous auxin response transcription factors, ARF6 and ARF8, regulate both stamen and gynoecium maturation. arf6 arf8 double-null mutant flowers arrested as infertile closed buds with short petals, short stamen filaments, undehisced anthers that did not release pollen and immature gynoecia. Numerous developmentally regulated genes failed to be induced. ARF6 and ARF8 thus coordinate the transition from immature to mature fertile flowers. Jasmonic acid (JA) measurements and JA feeding experiments showed that decreased jasmonate production caused the block in pollen release, but not the gynoecium arrest. The double mutant had altered auxin responsive gene expression. However, whole flower auxin levels did not change during flower maturation, suggesting that auxin might regulate flower maturation only under specific environmental conditions, or in localized organs or tissues of flowers. arf6 and arf8 single mutants and sesquimutants (homozygous for one mutation and heterozygous for the other) had delayed stamen development and decreased fecundity, indicating that ARF6 and ARF8 gene dosage affects timing of flower maturation quantitatively
Authors: Liming Lai and Xijin Ge
Collection: Literature

Genes (33):
AT1G06420, AT1G23030, AT1G23050, AT1G29430, AT1G29450, AT1G29460, AT1G29500, AT1G72430, AT1G72940, AT2G21200, AT4G15660, AT4G23870, AT4G27280, AT5G02760, AT5G62280, ATAUX2-11, DYL1, ERF2, GH3.3, HAT2, IAA2, MAKR6, MYB51, MYB73, MYB77,
NAC062, NPR3, P1R3, SAUR63, SAUR68, SHY2, WRKY33, WRKY70
